Pathway figure: RAS mutations in RMS and the corresponding drugs that target RAS signaling cascades
Paper: Clinical management and therapeutic development for the rare disease rhabdomyosarcoma. Ting-Ling Ke, et al. J Cancer. 2026;17(2). PMC12825418, F3
Automatic matches of the figure's words to Homo sapiens gene names (unchecked): NF1, PTEN, MTOR, MYCN, CDK1, FBXW7

Caption: RAS mutations in RMS and the corresponding drugs that target RAS signaling cascades. Activation of RTK leads to RAS switch to the active RAS-GTP. RAS-GTP activates RAF/MEK/ERK and PI3K/AKT pathways leading to increased cell proliferation and cell death escape. FDA approved RAF inhibitors and MEK inhibitors can inhibit RAS signaling cascades. The green stars label the mutations identified in RMS patients
